MNXR169025: reaction in the MetaNetX namespace

Reaction: reduced [NADPH--hemoprotein reductase] + progesterone + O2 = oxidized [NADPH--hemoprotein reductase] + 16alpha-hydroxyprogesterone + H2O
Not balanced or not checked.
Compounds:
- reduced [NADPH--hemoprotein reductase] (MNXM1090405; rheaG:11964)
- progesterone (MNXM730474; chebi:17026), C21H30O2, charge 0, SMILES CC(=O)[C@H]1CC[C@H]2[C@@H]3CCC4=CC(=O)CC[C@]4(C)[C@H]3CC[C@]12C
- O2 (MNXM735438; chebi:15379), O2, charge 0, SMILES O=O
- oxidized [NADPH--hemoprotein reductase] (MNXM1090406; rheaG:11965)
- 16alpha-hydroxyprogesterone (MNXM734531; chebi:15826), C21H30O3, charge 0, SMILES CC(=O)[C@H]1[C@H](O)C[C@H]2[C@@H]3CCC4=CC(=O)CC[C@]4(C)[C@H]3CC[C@@]21C
- H2O (WATER; mnx:WATER), H2O, charge 0, SMILES [H]O[H]

The same reaction in each source database:
- Rhea 47260: progesterone + reduced [NADPH--hemoprotein reductase] + O2 = 16alpha-hydroxyprogesterone + oxidized [NADPH--hemoprotein reductase] + H2O + H(+)
